SNAPIN
Type: protein
Organism: Homo sapiens
Identifier: O95295
Protein name: SNARE-associated protein Snapin

Curated causal relations that act on it:
1. TOR1A (Torsin-1A) up-regulates the activity of SNAPIN by binding.
  Evidence (PMID 18167355; Homo sapiens, SH-SY5Y cell): In the present study, we used yeast two-hybrid analysis to identify a new binding partner of torsinA, the SNARE-associated protein snapin. We have reported that snapin shows a robust interaction with wild type and mutant torsinA. we have demonstrated that this portion of torsinA and/or the adjacent linker region has the additional role of recruiting snapin. we found that snapin, which binds SNAP-25 (synaptosome-associated protein of 25,000 Da) and enhances the association of the SNARE complex with synaptotagmin, is an interacting partner for both wild type and mutant torsinA.
2. PRKACA (cAMP-dependent protein kinase catalytic subunit alpha) up-regulates the activity of SNAPIN by phosphorylation at Ser50 (HVHAVREsQVELREQ).
  Evidence (PMID 11283605): PKA-phosphorylation of Snapin significantly increases its binding to synaptosomal-associated protein-25 (SNAP-25). Mutation of Snapin serine 50 to aspartic acid (S50D) mimics this effect of PKA phosphorylation
3. RNF13 (E3 ubiquitin-protein ligase RNF13) up-regulates the activity of SNAPIN by polyubiquitination.
  Evidence (PMID 22890573; Chlorocebus aethiops, COS-7 cell): RNF13 directly interacted with snapin, a SNAP-25-interacting protein. Interestingly, snapin was ubiquitinated by RNF13 via the lysine-29 conjugated polyubiquitin chain, which in turn promoted the association of snapin with SNAP-25. Consistently, we found an attenuated interaction between snapin and SNAP-25 in the RNF13-null mice. Therefore, these results suggest that RNF13 is involved in the regulation of the SNARE complex, which thereby controls synaptic function.
4. LRRK2 (Leucine-rich repeat serine/threonine-protein kinase 2) down-regulates SNAPIN by phosphorylation at Thr117 (NHSVAKEtARRRAML).
  Evidence (PMID 23949442; Homo sapiens, neuron, brain): Lrrk2 phosphorylates snapin and inhibits interaction of snapin with snap-25. these data suggest that lrrk2 may regulate neurotransmitter release via control of snapin function by inhibitory phosphorylation. hreonine 117 of snapin is one of the sites phosphorylated by lrrk2